EC 2.7.1.183: glycoprotein-mannosyl O6-kinase (BRENDA)
Synonyms: DrPOMK, HsPOMK, O-mannose kinase, POMK, protein kinase-like protein SgK196, protein O-mannose kinase, protein O-mannosyl kinase, protein-O-mannose kinase, SGK196, sugen kinase 196
MetaCyc pathways: protein O-mannosylation III (mammals, core M3)

Yoshida-Moriguchi, T.; Willer, T.; Anderson, M.E.; Venzke, D.; Whyte, T.; Muntoni, F.; Lee, H.; Nelson, S.F.; Yu, L.; Campbell, K.P. SGK196 is a glycosylation-specific O-mannose kinase required for dystroglycan function (2013), Science, 341, 896-899.
Organisms: Homo sapiens
Substrates and products: ATP + 3-O-[N-acetyl-beta-D-galactosaminyl-(1->3)-N-acetyl-beta-D-glucosaminyl-(1->4)-alpha-D-mannosyl]-L-threonyl/L-seryl-[protein] -> ADP + 3-O-[N-acetyl-beta-D-galactosaminyl-(1->3)-N-acetyl-beta-D-glucosaminyl-(1->4)-6-O-phosphono-alpha-D-mannosyl]-L-threonyl/L-seryl-[protein]
Cloning: expressed in HEK-293 cells
Names used: O-mannose kinase; SGK196

Zhu, Q.; Venzke, D.; Walimbe, A.S.; Anderson, M.E.; Fu, Q.; Kinch, L.N.; Wang, W.; Chen, X.; Grishin, N.V.; Huang, N.; Yu, L.; Dixon, J.E.; Campbell, K.P.; Xiao, J. Structure of protein O-mannose kinase reveals a unique active site architecture (2016), eLife, 5, e22238 .
Organisms: Danio rerio, Homo sapiens
Protein: pomk (Q5U3W1) [Danio rerio]; POMK (Q9H5K3) [Homo sapiens]
Natural substrates and products: ATP + 3-O-[N-acetyl-beta-D-galactosaminyl-(1->3)-N-acetyl-beta-D-glucosaminyl-(1->4)-alpha-D-mannosyl]-L-seryl-[protein] -> ADP + 3-O-[N-acetyl-beta-D-galactosaminyl-(1->3)-N-acetyl-beta-D-glucosaminyl-(1->4)-6-O-phosphono-alpha-D-mannosyl]-L-seryl-[protein] [Homo sapiens, Danio rerio]; ATP + 3-O-[N-acetyl-beta-D-galactosaminyl-(1->3)-N-acetyl-beta-D-glucosaminyl-(1->4)-alpha-D-mannosyl]-L-threonyl-[protein] -> ADP + 3-O-[N-acetyl-beta-D-galactosaminyl-(1->3)-N-acetyl-beta-D-glucosaminyl-(1->4)-6-O-phosphono-alpha-D-mannosyl]-L-threonyl-[protein] [Homo sapiens, Danio rerio]
Substrates and products: enzyme POMK can efficiently phosphorylate the GalNAc-beta3-GlcNAc-b4-Man trisaccharide. GalNAc-beta3-GlcNAc-beta4-Man is recognized by a surface groove, and the GalNAc-beta3-GlcNAc moiety mediates the majority of interactions with POMK [Homo sapiens]; enzyme POMK can efficiently phosphorylate the GalNAc-beta3-GlcNAc-beta4-Man trisaccharide. GalNAc-beta3-GlcNAc-beta4-Man is recognized by a surface groove, and the GalNAc-beta3-GlcNAc moiety mediates the majority of interactions with POMK. POMK specifically recognizes GalNAc-beta3-GlcNAc-beta4-mannose [Danio rerio]
Cofactors: ATP [Homo sapiens, Danio rerio]
Metals and ions: Mg2+ (required) [Homo sapiens, Danio rerio]
Function: evolution (POMK is highly conserved throughout evolution) [Homo sapiens, Danio rerio]; malfunction (loss of DrPOMK in Danio Rerio leads to disrupted muscle function) [Danio rerio]; malfunction (POMK mutations cause a spectrum of congenital and limb-girdle muscular dystrophies, including the most severe presentation known as the Walker-Warburg syndrome, which is associated with brain and eye abnormalities and death in early childhood. Disease-causing mutations, overview) [Homo sapiens]; metabolism (enzyme POMK plays a critical role for the biosynthesis of functional alpha-dystroglycan (alph-DG), alpha-DG is a subunit of the dystroglycan complex, and binds to basement membrane molecules such as laminin to connect the extracellular matrix with the actin cytoskeleton. alpha-DG is also a receptor for human pathogens) [Homo sapiens, Danio rerio]; the structure of protein O-mannose kinase reveals a unique active site architecture. The active site of POMK is established by residues located in non-canonical positions and is stabilized by a disulfide bridge. Seven conserved Cys are present in POMK homologues, and six of them are involved in forming three pairs of disulfide bridges in DrPOMK. Cys53-Cys66 is located in a long loop in the backside of the N-lobe. Cys72-Cys139 connects helix alphaB and strand beta4. Cys201-Cys241 links the catalytic loop with the activation segment. Cys310 alone exists as a free cysteine and is buried in the C-lobe, not exposed to the solvent. DrPOMK kinase has a bilobal architecture. In POMK, a Ser (Ser106DrPOMK) occupies the position of the critical Lys72PKA in strand beta3. The critical role of this Lys in DrPOMK is instead served by Lys91_DrPOMK located at the beginning of strand beta2 that reaches into the active site and interacts with the phosphate groups of ADP. Another important Lys involved in nucleotide-binding is Lys208_DrPOMK located in helix alphaCL, it interacts with the AlF3 group that mimics the transition state gamma-phosphate of ATP [Danio rerio]; physiological function (the 'pseudokinase' SgK196 is a protein O-mannose kinase (POMK) that catalyzes an essential phosphorylation step during biosynthesis of the laminin-binding glycan on alpha-dystroglycan) [Homo sapiens, Danio rerio]
Localisation: membrane (Homo sapiens POMK (HsPOMK) contains a type II transmembrane (TM) domain and a lumenal kinase domain) [Homo sapiens]
Post-translational modification: glycoprotein (there are four potential N-linked glycosylation sites in the HsPOMK kinase domain: Asn67, Asn165, Asn220, and Asn235) [Homo sapiens]; no glycoprotein (no glycosylation site is present in DrPOMK) [Danio rerio]
Variants: A230E (site-directed mutagenesis, inactive mutant) [Homo sapiens]; C203A/C244A (site-directed mutagenesis, inactive mutant) [Homo sapiens]; D118A (site-directed mutagenesis, the mutant shows reduced activity compared to wild-type enzyme) [Homo sapiens]; D204A (site-directed mutagenesis, the mutant shows reduced activity compared to wild-type enzyme) [Homo sapiens]; D227A (site-directed mutagenesis, inactive mutant) [Homo sapiens]; D229G (site-directed mutagenesis, the mutant's activity is unaltered compared to wild-type enzyme) [Homo sapiens]; D229G/G122E (site-directed mutagenesis, inactive mutant) [Danio rerio]; D229G/G122E (site-directed mutagenesis, the mutant shows highly reduced activity compared to wild-type enzyme) [Homo sapiens]; K210A (site-directed mutagenesis, the mutation impairs the catalytic activity) [Homo sapiens]; K93A (site-directed mutagenesis, the mutation of this Lys in HsPOMK to Gly completely abolished kinase activity) [Homo sapiens]; K93G/S108K (site-directed mutagenesis, the catalytic activity is restored in the double mutant, which reinstalls the Lys in strand beta3. In fact, this mutant, having both the Gly-rich loop and the beta3 Lys restored, has enhanced kinase activity in vitro compared to the wild-type enzyme) [Homo sapiens]; L72A (site-directed mutagenesis) [Danio rerio]; disease-causing mutations, overview [Homo sapiens]; generation of POMK knockout cells [Danio rerio]; Q214A (site-directed mutagenesis, the mutant shows reduced activity compared to wild-type enzyme) [Homo sapiens]; Q258R (site-directed mutagenesis, inactive mutant) [Homo sapiens]; V302D (site-directed mutagenesis, inactive mutant) [Homo sapiens]
Subunits: Homo sapiens POMK (HsPOMK) contains a type II transmembrane (TM) domain and a lumenal kinase domain [Homo sapiens]
Crystal structure: purified enzyme POMK in complex with Mg2+ ions, ADP, aluminum fluoride, and the GalNAc-beta3-GlcNAc-beta4-Man trisaccharide substrate, X-ray diffraction structure determination and analysis at 2.0 A resolution [Danio rerio]
Cloning: gene POMK, recombinant expression of enzyme mutants in POMK knockout cells [Danio rerio]
Names used: DrPOMK [Danio rerio]; HsPOMK [Homo sapiens]; POMK [Homo sapiens, Danio rerio]; protein O-mannose kinase [Homo sapiens, Danio rerio]; SGK196 [Homo sapiens, Danio rerio]

Nagae, M.; Mishra, S.K.; Neyazaki, M.; Oi, R.; Ikeda, A.; Matsugaki, N.; Akashi, S.; Manya, H.; Mizuno, M.; Yagi, H.; Kato, K.; Senda, T.; Endo, T.; Nogi, T.; Yamaguchi, Y. 3D structural analysis of protein O-mannosyl kinase, POMK, a causative gene product of dystroglycanopathy (2017), Genes Cells, 22, 348-359 .
Organisms: Mus musculus
Protein: Pomk (Q3TUA9)
Natural substrates and products: ATP + 3-O-[N-acetyl-beta-D-galactosaminyl-(1->3)-N-acetyl-beta-D-glucosaminyl-(1->4)-alpha-D-mannosyl]-L-seryl-[protein] -> ADP + 3-O-[N-acetyl-beta-D-galactosaminyl-(1->3)-N-acetyl-beta-D-glucosaminyl-(1->4)-6-O-phosphono-alpha-D-mannosyl]-L-seryl-[protein]; ATP + 3-O-[N-acetyl-beta-D-galactosaminyl-(1->3)-N-acetyl-beta-D-glucosaminyl-(1->4)-alpha-D-mannosyl]-L-threonyl-[protein] -> ADP + 3-O-[N-acetyl-beta-D-galactosaminyl-(1->3)-N-acetyl-beta-D-glucosaminyl-(1->4)-6-O-phosphono-alpha-D-mannosyl]-L-threonyl-[protein]
Cofactors: ATP
Metals and ions: Mg2+ (required, the enzyme is fully active in the presence of manganese or magnesium ions); Mn2+ (required, the enzyme is fully active in the presence of manganese or magnesium ions)
KM: 0.0041 mM for ATP (pH and temperature not specified in the publication, recombinant murine POMK catalytic domain)
Function: evolution (POMK and FAM20 family proteins do not share a common ancestor or POMK evolutionarily isolated from a common ancestor at a very early time); malfunction (several missense mutations of the POMK catalytic domain are known to cause a severe congenital muscular dystrophy, Walker-Warburg syndrome. Aberrant O-mannosylation of alpha-DG leads to severe congenital muscular dystrophies due to detachment of ECM proteins from the basal membrane. Disease mutation mapping onto POMK structure); metabolism (orchestration of the multiple enzymes engaged in O-mannose glycan synthesis provides a matriglycan on alpha-dystroglycan (alpha-DG) which attracts extracellular matrix (ECM) proteins such as laminin. phosphorylation at C6-position of O-mannose catalyzed by protein O-mannosyl kinase (POMK) is a crucial step in the biosynthetic pathway of O-mannose glycan); the POMK catalytic domain shows a typical protein kinase fold consisting of N- and C-lobes. Mannose residue binds to POMK mainly via the hydroxyl group at C2-position, differentiating from other monosaccharide residues. Intriguingly, the two amino acid residues K92 and D228, interacting with the triphosphate group of ATP, are donated from atypical positions in the primary structure. Protein O-mannosyl kinase (POMK) catalytic domain shows a typical kinase fold, recombinant murne POMK catalytic domain structure, overview. Docking model of POMK in complex with AMP-PNP and the trisaccharide unit (GalNAcbeta1-3GlcNAcbeta1-4Man) and molecular dynamics simulations; physiological function (phosphorylation at C6-position of O-mannose catalyzed by protein O-mannosyl kinase (POMK) is a crucial step in the biosynthetic pathway of O-mannose glycan)
Post-translational modification: glycoprotein (murine POMK catalytic domain (residue 45-349) possesses three potential N-glycosylation sites, N66, N164 and N219, which are not conserved among species)
Variants: disease mutation mapping onto POMK structure; N66Q/N164Q (site-directed mutagenesis, N66Q is located in the N-terminal loop region and close to a symmetry-related molecule, while N164Q is located at the alpha2-alpha3 loop)
Subunits: the POMK catalytic domain takes a typical protein kinase fold consisting of N- and C-lobes. The N-lobe goes from C54 to P152 and comprises five beta-strands arranged in an antiparallel beta-sheet with two alpha-helices (alpha1-2), whereas C-lobe is from L153 to L337 and is composed of nine alpha-helices (alpha3-11) with a beta-hairpin (beta6-7)
Crystal structure: POMK catalytic domain mutant N66Q/N164Q, X-ray diffraction structure determination and analysis at 2.5 A resolution
Cloning: gene pomk, recombinant expression of th POMK catalytic domain in HEK-293 cells as a homogeneous glycoprotein with Man5GlcNAc2 structure, the deconvoluted ESI-MS spectrum showed three peaks, which correspond to singly N-glycosylated, doubly N-glycosylated and triply N-glycosylated proteins: N66 and N164 are partially glycosylated, whereas N219 is fully glycosylated
Names used: POMK; protein O-mannosyl kinase; SGK196

Xu, C.; Zhang, M.; Bian, L.; Li, Y.; Yao, Y.; Li, D. N-glycosylated SGK196 suppresses the metastasis of basal-like breast cancer cells (2020), Oncogenesis, 9, 4 .
Organisms: Homo sapiens
Protein: POMK (Q9H5K3)
Natural substrates and products: ATP + 3-O-[N-acetyl-beta-D-galactosaminyl-(1->3)-N-acetyl-beta-D-glucosaminyl-(1->4)-alpha-D-mannosyl]-L-seryl-[protein] -> ADP + 3-O-[N-acetyl-beta-D-galactosaminyl-(1->3)-N-acetyl-beta-D-glucosaminyl-(1->4)-6-O-phosphono-alpha-D-mannosyl]-L-seryl-[protein]; ATP + 3-O-[N-acetyl-beta-D-galactosaminyl-(1->3)-N-acetyl-beta-D-glucosaminyl-(1->4)-alpha-D-mannosyl]-L-threonyl-[protein] -> ADP + 3-O-[N-acetyl-beta-D-galactosaminyl-(1->3)-N-acetyl-beta-D-glucosaminyl-(1->4)-6-O-phosphono-alpha-D-mannosyl]-L-threonyl-[protein]
Cofactors: ATP
Metals and ions: Mg2+ (required)
Function: physiological function (SGK196 is a protein O-mannose kinase involved in an indispensable phosphorylation step during laminin-binding glycan synthesis on alpha-dystroglycan (alpha-DG). SGK196 functions as a glycosylationspecific kinase. SGK196 is involved in the phosphorylation of M3 glycan mannose on the C-6 position within the M3 O-glycan of alpha-dystroglycan (alpha-DG). alpha-DG is a peripheral membrane protein, serving as a receptor for various extracellular matrix components, such as laminin, agrin, perlecan. Extensive glycosylation of alpha-DG is essential for its binding to extracellular matrix ligands. N-glycosylated SGK196 suppresses cell migration, invasion, and metastasis in breast cancer cells, particularly in the basal-like breast cancer (BLBC) type. In addition, enzyme SGK196 N-glycosylation performs the regulatory function through the PI3K/AKT/GSK3beta signaling pathway. N-glycosylated SGK196 plays suppression roles in BLBC metastases, SGK196 N-glycosylation is required for repression of metastasis)
Localisation: membrane (type II transmembrane protein)
Source tissue: brain; breast cancer cell; BT-549 cell; heart; kidney; lung cancer cell; MDA-MB-231 cell; skeletal muscle
Post-translational modification: phosphoprotein (SGK196 is primarily modified by N-glycosylation in breast cancer cells. N-glycosylation of SGK196 leads to suppression of cell migration, invasion, and metastasis in breast cancer cells, particularly in the basal-like breast cancer (BLBC) type. In addition, enzyme SGK196 N-glycosylation performs the regulatory function through the PI3K/AKT/GSK3beta signaling pathway. N-glycosylated SGK196 plays suppression roles in BLBC metastases. The phosphorylation of the enzyme can be abolished by RPN1 knockout)
Variants: generation of the SGK196-4NQ mutant with several N to Q amino acid exchanges. The PNGase F or Endo H treatment assay also indicates that SGK196-4NQ mutant is totally deglycosylated. The NQ mutations do not affect the stability or the subcellular localization of SGK196 protein in both MDA-MB-231 and BT-549 cells. SGK196 depletion in both MDA-MB-231 and BT-549 cells significantly increases cell migration and invasion. Re-supply of wild-type SGK196 in MDA-MB-231shSGK196 cell line significantly decreases the number of lung metastasis nodules, when compared with the empty vector, by inhibiting the PI3K/AKT/GSK3beta signaling pathway
Subunits: x * 55000, SDS-PAGE; as a type II transmembrane protein, SGK196 consists of a cytoplasmic tail, one transmembrane helix, and a luminal domain. Lack of functional motifs of protein kinases including Asp-Phe-Gly (DFG), His-Arg-Asp (HRD) and conserved Lys residues in the primary structure of SGK196
Cloning: gene SGK196 or POMK, located on chromosome 8p11, overexpression of SGK196-wild-type and SGK196-4NQ in MDA-MB-231 and BT549, respectively
Names used: POMK; protein kinase-like protein SgK196 (UniProt); protein O-mannose kinase; SGK196; sugen kinase 196 (UniProt)

Paul, L.; Rupprich, K.; Della Marina, A.; Stein, A.; Elgizouli, M.; Kaiser, F.J.; Schweiger, B.; Koeninger, A.; Iannaccone, A.; Hehr, U.; Koelbel, H.; Roos, A.; Schara-Schmidt, U.; Kuechler, A. Further evidence for POMK as candidate gene for WWS with meningoencephalocele (2020), Orphanet J. Rare Dis., 15, 242 .
Organisms: Homo sapiens
Protein: POMK (Q9H5K3)
Natural substrates and products: ATP + 3-O-[N-acetyl-beta-D-galactosaminyl-(1->3)-N-acetyl-beta-D-glucosaminyl-(1->4)-alpha-D-mannosyl]-L-seryl-[protein] -> ADP + 3-O-[N-acetyl-beta-D-galactosaminyl-(1->3)-N-acetyl-beta-D-glucosaminyl-(1->4)-6-O-phosphono-alpha-D-mannosyl]-L-seryl-[protein]; ATP + 3-O-[N-acetyl-beta-D-galactosaminyl-(1->3)-N-acetyl-beta-D-glucosaminyl-(1->4)-alpha-D-mannosyl]-L-threonyl-[protein] -> ADP + 3-O-[N-acetyl-beta-D-galactosaminyl-(1->3)-N-acetyl-beta-D-glucosaminyl-(1->4)-6-O-phosphono-alpha-D-mannosyl]-L-threonyl-[protein]
Cofactors: ATP
Metals and ions: Mg2+ (required)
Function: malfunction (bi-allelic pathogenic variants in POMK are the cause of a broad spectrum of alpha-dystroglycanopathies. Walker-Warburg syndrome (WWS) is a rare form of alpha-dystroglycanopathy characterized by muscular dystrophy and severe malformations of the CNS and eyes. Twins that both harbor a homozygous nonsense mutation c.640C>T, p.214* in gene POMK show a phenotype with severe CNS malformations (hydrocephalus, cortical malformation, hypoplastic cerebellum, and most prominently occipital meningocele), eye malformations and highly elevated creatine kinase, indicating the clinical diagnosis of a congenital muscular dystrophy (alpha-dystroglycanopathy). Important role for POMK in the pathogenesis of meningoencephalocele. Important role for POMK in the pathogenesis of meningoencephalocele. Only eight different pathogenic POMK variants have been published so far, detected in eight families. Only five show the severe WWS phenotype, suggesting that POMK-associated WWS is an extremely rare disease. The phenotypic and mutational spectrum of POMK-associated WWS analysis provides evidence of the broad phenotypic variability of POMK-associated disease. Clinical phenotype, overview); physiological function (POMK encodes protein-O-mannose kinase, which is required for proper glycosylation and function of the dystroglycan complex and is crucial for extracellular matrix composition)
Source tissue: central nervous system; eye; skeletal muscle
Variants: important role for POMK in the pathogenesis of meningoencephalocele. Only eight different pathogenic POMK variants have been published so far, detected in eight families. Only five show the severe WWS phenotype, suggesting that POMK-associated WWS is an extremely rare disease. The phenotypic and mutational spectrum of POMK-associated WWS analysis provides evidence of the broad phenotypic variability of POMK-associated disease
Names used: POMK; protein-O-mannose kinase